Target: PABPC5
Organism: Homo sapiens
Identifier: Q96DU9
Protein name: Polyadenylate-binding protein 5

Regulation collected from pathway and interaction resources:
1. Binding partners, no direction known: PAIP2 [HINT, HuRI, IntAct; PMID 33961781, 32296183]

Intercellular roles and location: intracellular